RHEA:25197: 5-amino-6-(5-phospho-D-ribitylamino)uracil phosphatase

Enzyme classification: EC 3.1.3.104, 5-amino-6-(5-phospho-D-ribitylamino)uracil phosphatase
Equation: 5-amino-6-(5-phospho-D-ribitylamino)uracil + H2O = 5-amino-6-(D-ribitylamino)uracil + phosphate
Left side:
- 5-amino-6-(5-phospho-D-ribitylamino)uracil [5-amino-6-(5-phosphoribitylamino)uracil(2−)]: CHEBI:58421; formula C9H15N4O9P, charge -2; SMILES Nc1c(NC[C@H](O)[C@H](O)[C@H](O)COP(=O)([O-])[O-])[nH]c(=O)[nH]c1=O
- H2O [water]: CHEBI:15377; formula H2O, charge 0; SMILES O
Right side:
- 5-amino-6-(D-ribitylamino)uracil: CHEBI:15934; formula C9H16N4O6, charge 0; SMILES Nc1c(NC[C@H](O)[C@H](O)[C@H](O)CO)[nH]c(=O)[nH]c1=O
- phosphate [hydrogenphosphate]: CHEBI:43474; formula HO4P, charge -2; SMILES O=P([O-])([O-])O
Reaction SMILES (left to right): NC1=C(NC[C@H](O)[C@H](O)[C@H](O)COP(=O)([O-])[O-])NC(=O)NC1=O.[H]O[H]>>NC1=C(NC[C@H](O)[C@H](O)[C@H](O)CO)NC(=O)NC1=O.O=P([O-])([O-])O
Status: approved, chemically balanced.
Gene Ontology function: GO:0043726 5-amino-6-(5-phosphoribitylamino)uracil phosphatase activity
Cross-references: EcoCyc RIBOPHOSPHAT-RXN; MetaCyc RIBOPHOSPHAT-RXN; KEGG R07280

Enzymes curated in Swiss-Prot (9 proteins, 4 organisms):
- Arabidopsis thaliana (Mouse-ear cress): GPP1, (DL)-glycerol-3-phosphatase 1, mitochondrial (F4JTE7; experimental; PMID:27490826); FHY1, Flavin mononucleotide hydrolase 1, chloroplatic (Q84VZ1; experimental; PMID:24123841, PMID:27490826); PYRP2, 5-amino-6-(5-phospho-D-ribitylamino)uracil phosphatase, chloroplastic (Q9LDD5; experimental; PMID:27490826)
- Bacillus subtilis (strain 168): ycsE, 5-amino-6-(5-phospho-D-ribitylamino)uracil phosphatase YcsE (P42962; experimental; PMID:26316208); yitU, 5-amino-6-(5-phospho-D-ribitylamino)uracil phosphatase YitU (P70947; experimental; PMID:26316208); ywtE, 5-amino-6-(5-phospho-D-ribitylamino)uracil phosphatase YwtE (P96741; experimental; PMID:26316208)
- Bacteroides thetaiotaomicron (strain ATCC 29148 / DSM 2079 / JCM 5827 / CCUG 10774 / NCTC 10582 / VPI-5482 / E50): BT_0970, D-ribitol-5-phosphate phosphatase (Q8A947; experimental; PMID:25513739)
- Escherichia coli (strain K12): yigB, 5-amino-6-(5-phospho-D-ribitylamino)uracil phosphatase YigB (P0ADP0; experimental; PMID:24123841); ybjI, 5-amino-6-(5-phospho-D-ribitylamino)uracil phosphatase YbjI (P75809; experimental; PMID:24123841)

Literature: PMID:24123841, PMID:25513739
